Causal activity model. Organism: Mus musculus.

1. activity of Bloc1s6 [mutant phenotype: PMID 26294018]
   is causally upstream of or within memory [mutant phenotype: PMID 26294018]

2. activity of Dtnbp1 [mutant phenotype: PMID 26294018]
   is causally upstream of or within memory [mutant phenotype: PMID 26294018]

Gene products: Bloc1s6, Dtnbp1

Model: Bloc1s6, Dtnbp1 mouse PMID:26294018